G6PC3 (glucose 6 phosphatase, catalytic, 3)
Signalling relations curated in SPIKE. Organism: Homo sapiens.

- Upstream: MIR122 inhibits (-) G6PC3. Luciferase activity assay [Tsai 2009, PMID 19296470]